Text mining of the figure suggests these Homo sapiens genes: SIRPA, CD47, HMGB1, CGAS, CD28

Caption: Cancer-specific peptides released from damaged cancer cells facilitate antigen uptake and presentation by dendritic cells. Radiation also decreases an anti-phagocytosis signal (CD47) and increases a pro-phagocytosis signal (calreticulin) to enhance calreticulin-LRP/CD91-mediated phagocytosis by macrophages, thereby increasing antigen presentation and priming of T cells. Upregulation of MHC-I expression on tumor cells after irradiation increases recognition of cancer cells by T cells. After radiation, damaged DNA is released from nucleus to cytosol, which triggers the cGAS-STING pathway to activate interferon gene transcription. Several proteins (such as TGF-β and HMGB1) secreted by cancer cells also modulate the immune microenvironment.
Paper: The reciprocity between radiotherapy and cancer immunotherapy. Yifan Wang, et al. Clin Cancer Res. ;25(6):1709-1717. PMC6420874, F1
Pathway figure: Mechanisms by which radiation enhances immunotherapy
